SK&F 82958
Rattus norvegicus, Comparative Toxicogenomics Database, MeSH C071262

SK&F 82958 results in increased expression of mRNA:
- Fos, Jun (PMID 11337201)
- Egr1 (PMID 8861055)

SK&F 82958 analog results in increased activity of protein:
- Drd1 (PMID 15711596)

Interactions in context:
- SCH 23390 inhibits the reaction [[SK&F 82958 binds to and results in increased activity of DRD1 protein] which results in increased phosphorylation of CREB1 protein] (PMID 14622123)
- [SK&F 82958 binds to and results in increased activity of DRD1 protein] which results in increased phosphorylation of CREB1 protein (PMID 14622123)
- SCH 23390 inhibits the reaction [Simvastatin promotes the reaction [SK&F 82958 analog results in increased activity of DRD1 protein]] (PMID 15711596)
- SCH 23390 inhibits the reaction [Simvastatin promotes the reaction [[SK&F 82958 analog results in increased activity of DRD1 protein] which results in increased abundance of Cyclic AMP]] (PMID 15711596)
- SCH 23390 inhibits the reaction [SK&F 82958 analog results in increased activity of DRD1 protein] (PMID 15711596)
- Simvastatin promotes the reaction [SK&F 82958 analog results in increased activity of DRD1 protein] (PMID 15711596)
- Simvastatin promotes the reaction [[SK&F 82958 analog results in increased activity of DRD1 protein] which results in increased abundance of Cyclic AMP] (PMID 15711596)
- [SK&F 82958 analog results in increased activity of DRD1 protein] which results in increased abundance of Cyclic AMP (PMID 15711596)
- SK&F 82958 binds to and results in increased activity of DRD1 protein (PMID 11337201, 14622123)
- Scopolamine affects the reaction [SK&F 82958 results in increased expression of EGR1 mRNA] (PMID 8861055)
- Physostigmine inhibits the reaction [Scopolamine promotes the reaction [SK&F 82958 results in increased expression of FOS mRNA]] (PMID 11337201)
- Physostigmine inhibits the reaction [SK&F 82958 results in increased expression of FOS mRNA] (PMID 11337201)
- Scopolamine affects the reaction [SK&F 82958 results in increased expression of FOS mRNA] (PMID 8861055)
- Scopolamine promotes the reaction [SK&F 82958 results in increased expression of FOS mRNA] (PMID 11337201)
- Physostigmine inhibits the reaction [Scopolamine promotes the reaction [SK&F 82958 results in increased expression of JUN mRNA]] (PMID 11337201)
- Physostigmine inhibits the reaction [SK&F 82958 results in increased expression of JUN mRNA] (PMID 11337201)
- Scopolamine promotes the reaction [SK&F 82958 results in increased expression of JUN mRNA] (PMID 11337201)
